APOB
Organism: Homo sapiens
Identifier: P04114
Protein name: Apolipoprotein B-100

Regulation collected from pathway and interaction resources:
1. MTTP (Microsomal triglyceride transfer protein large subunit) activates APOB [BioGRID, HINT, HPRD, IntAct, Lit-BM-17, SIGNOR, Wang; PMID 26224785, 9915855, 27487388, 11358959, 23721961]
2. HNF4A (Hepatocyte nuclear factor 4-alpha) acts on APOB [SPIKE; PMID 10859308, 15933209]
3. AMFR (E3 ubiquitin-protein ligase AMFR) inhibits APOB [SIGNOR; PMID 33591966]
4. Signalling regulators without a cited paper, each activates APOB: FOXA1, NFKB1, P4HB, SAR1B, SP1 [Wang]
5. Signalling regulators without a cited paper, each inhibits APOB: NR2F2 [Wang]
6. HNF4A (Hepatocyte nuclear factor 4-alpha) induces transcription of APOB [DoRothEA-A, ENCODE-proximal, ExTRI, ORegAnno, PAZAR, TFactS, TRRUST, DoRothEA confidence A; PMID 10859308, 11229886, 11244563, 15933209, 1639815, 8344962, 9921275]
7. CEBPG (CCAAT/enhancer-binding protein gamma) induces transcription of APOB [ExTRI, NTNU.Curated; PMID 1545795, 2161847, 2258060, 8557677]
8. CEBPA (CCAAT/enhancer-binding protein alpha) induces transcription of APOB [ExTRI, GEREDB, NTNU.Curated, PAZAR, RegNetwork, TFactS, TRED, DoRothEA confidence A; PMID 1545795, 8344962, 9921275]
9. HNF1A (Hepatocyte nuclear factor 1-alpha) induces transcription of APOB [ExTRI, GEREDB, NTNU.Curated, ORegAnno, PAZAR, DoRothEA confidence D; PMID 1545795, 15933209]
10. NR2F1 (COUP transcription factor 1) induces transcription of APOB [ExTRI, TRRUST, DoRothEA confidence D; PMID 1639815, 20007910]
11. NR2F2 (COUP transcription factor 2) induces transcription of APOB [DoRothEA-A, ExTRI, PAZAR, TFe, DoRothEA confidence A; PMID 1639815, 9580705]
12. PPARA (Peroxisome proliferator-activated receptor alpha) activates (majority of sources) or inhibits APOB [ARACNe-GTEx, GEREDB, RegNetwork, TRED, TRRUST, DoRothEA confidence A; PMID 11925428, 16542871]
13. CEBPE (CCAAT/enhancer-binding protein epsilon) induces transcription of APOB [ORegAnno, DoRothEA confidence D; PMID 15933209]
14. FOXA1 (Hepatocyte nuclear factor 3-alpha) induces transcription of APOB [ENCODE-proximal, ExTRI, NTNU.Curated, ORegAnno, PAZAR, TRRUST, DoRothEA confidence A; PMID 8441395]
15. FOXM1 (Forkhead box protein M1) induces transcription of APOB [ExTRI, NTNU.Curated; PMID 11229886]
16. MYC (Myc proto-oncogene protein) regulates transcription of APOB [HTRIdb; PMID 18414489]
17. NR2F6 (Nuclear receptor subfamily 2 group F member 6) induces transcription of APOB [ExTRI, ReMap, TRRUST, DoRothEA confidence B; PMID 1639815]
18. PPARG (Peroxisome proliferator-activated receptor gamma) represses transcription of APOB [GEREDB, RegNetwork, TRED, TRRUST, DoRothEA confidence A; PMID 16542871]
19. RAD21 (Double-strand-break repair protein rad21 homolog) represses transcription of APOB [ENCODE-proximal, SIGNOR; PMID 25575569]
20. hsa-miR-548p targets the mRNA of APOB [miRTarBase; PMID 28336556]
21. Small molecules without a cited paper, each acts on APOB: 5743 [CancerDrugsDB]
22. Binding partners, no direction known: APOA1 [HPRD, Wang; PMID 7592581]; CALR [BioGRID, HINT, HPRD; PMID 10513896, 12397072]; CANX [BioGRID, HPRD; PMID 14498830, 9765244]; HSPA1A [HPRD, SPIKE; PMID 9252351, 16713569]; PDIA4 [HINT, HPRD; PMID 12397072, 9694898]; PPIB [HPRD, SPIKE; PMID 12397072, 16713569]

Intercellular roles and location: cell surface ligand, ecm, extracellular, intracellular, ligand, secreted